Functional roles, each with the reactions it catalyses.

Phosphoserine phosphatase (EC 3.1.3.3)
  rxn00420: H2O + phosphoserine => Phosphate + L-Serine
Serine hydroxymethyltransferase (EC 2.1.2.1)
  rxn00692: H2O + Glycine + 5-10-Methylenetetrahydrofolate <=> L-Serine + Tetrahydrofolate
D-3-phosphoglycerate dehydrogenase (EC 1.1.1.95)
  rxn01101: NAD + 3-Phosphoglycerate <=> NADH + H+ + 3-Phosphonooxypyruvate
Phosphoserine aminotransferase (EC 2.6.1.52)
  rxn02914: 2-Oxoglutarate + phosphoserine <=> L-Glutamate + 3-Phosphonooxypyruvate
  rxn03445: 2-Oxoglutarate + 4-(Phosphonooxy)-threonine <=> L-Glutamate + 2-Oxo-3-hydroxy-4-phosphobutanoate
Phosphoserine aminotransferase, putative (EC 2.6.1.52)
  rxn02914: 2-Oxoglutarate + phosphoserine <=> L-Glutamate + 3-Phosphonooxypyruvate

These steps belong to the SEED subsystem Serine Biosynthesis.
Class: Amino Acids and Derivatives > Alanine, serine, and glycine